N1-citryl-N6-acetyl-N6-hydroxy-L-lysine (cpd24157) in ModelSEED biochemistry

formula C14H19N2O10, charge -3, mass 378.0; SMILES CC(=O)N(O)CCCC[C@H](NC(=O)CC(O)(CC(=O)[O-])C(=O)[O-])C(=O)[O-]; InChIKey HPOPJZNNZCIWFX-CUVJYRNJSA-K

Synonyms: 2-[2-({(1S)-5-[acetyl(hydroxy)amino]-1-carboxylatopentyl}amino)-2-oxoethyl]-2-hydroxysuccinate; N(2)-citryl-N(6)-acetyl-N(6)-hydroxy-L-lysine; N(alpha)-citryl-N(epsilon)-acetyl-N(epsilon)-hydroxylysine trianion; N2-Citryl-N6-acetyl-N6-hydroxy-L-lysine; N2-Citryl-N6-acetyl-N6-hydroxylysine; Nalpha-citryl-Nepsilon-acetyl-Nepsilon-hydroxy-L-lysine

KEGG C20333; MetaCyc CPD-14069; ChEBI 63796

Formed in:
- H2O + 2 ATP + Citrate + N6-Acetyl-N6-hydroxylysine <=> 2 ADP + 2 Phosphate + 2 H+ + N1-citryl-N6-acetyl-N6-hydroxy-L-lysine (rxn23346, EC 6.3.2.-)
- ATP + Citrate + N6-Acetyl-N6-hydroxylysine <=> PPi + AMP + H+ + N1-citryl-N6-acetyl-N6-hydroxy-L-lysine (rxn39999, EC 6.3.2.38)
Consumed in:
- H2O + 2 ATP + N6-Acetyl-N6-hydroxylysine + N1-citryl-N6-acetyl-N6-hydroxy-L-lysine <=> 2 ADP + 2 Phosphate + 2 H+ + Aerobactin (rxn23347, EC 6.3.2.-)
- ATP + N6-Acetyl-N6-hydroxylysine + N1-citryl-N6-acetyl-N6-hydroxy-L-lysine <=> PPi + AMP + H+ + Aerobactin (rxn40000, EC 6.3.2.39)